3-hydroxy-2-methylbutyryl-CoA dehydrogenase
EC 1.1.1.178
Class: Oxidoreductases > Acting on the CH-OH group of donors > With NAD+ or NADP+ as acceptor
Systematic name: (2S,3S)-3-hydroxy-2-methylbutanoyl-CoA:NAD+ oxidoreductase
Also called: 2-methyl-3-hydroxybutyryl coenzyme A dehydrogenase; 2-methyl-3-hydroxybutyryl coenzyme A dehydrogenase; 2-methyl-3-hydroxy-butyryl CoA dehydrogenase

Reaction:
  (2S,3S)-3-hydroxy-2-methylbutanoyl-CoA + NAD+ = 2-methylacetoacetyl-CoA + NADH + H+

Reactions in KEGG:
  (2S,3S)-3-Hydroxy-2-methylbutanoyl-CoA + NAD+ <=> 2-Methylacetoacetyl-CoA + NADH + H+ (R04203)

Substrates:
  (2S,3S)-3-hydroxy-2-methylbutanoyl-CoA; NAD+

Products:
  2-methylacetoacetyl-CoA; NADH; H+

Pathways:
  Valine, leucine and isoleucine degradation (map00280)
  Metabolic pathways (map01100)
  Biosynthesis of secondary metabolites (map01110)

Comment:
  Also acts, more slowly, on (2S,3S)-2-hydroxy-3-methylpentanoyl-CoA.

Orthologs:
  3-hydroxyacyl-CoA dehydrogenase / 3-hydroxy-2-methylbutyryl-CoA dehydrogenase (HSD17B10, K08683): human HSD17B10

History:
  EC 1.1.1.178 created 1981

References:
  Conrad RS et al. D- and L-isoleucine metabolism and regulation of their pathways in Pseudomonas putida. J Bacteriol 118:103-11 (1974) PMID:4150713
